MNXR179946: Bc30

Reaction: hexadecanoate (MNXM108) = C00249_biomass (MNXM496862)
Not balanced or not checked.
Compounds:
- hexadecanoate (MNXM108; chebi:7896), C16H31O2, charge -1, SMILES CCCCCCCCCCCCCCCC(=O)[O-]
- C00249_biomass (MNXM496862; seedM:cpd29899)

The same reaction in each source database:
- ModelSEED rxn31631 (Bc30): Palmitate = C00249_biomass
